A logical model (Homo sapiens)

Compartments: Tuberculosis (size 1)

Species
- MRC1: symbol qual_MRC1; KEGG hsa:22925; KEGG hsa:4360; KEGG hsa:9902; GeneID 22925; GeneID 4360; GeneID 9902; OMIM:604939; OMIM:153618. Original Kegg Entry Description for “PLA2R1, CLEC13C, PLA2-R, PLA2G1R, PLA2IR, PLA2R”: phospholipase A2 receptor 1, 180kDa Description for “MRC1, CD206, CLEC13D, CLEC13DL, MGC181940, MMR, MRC1L1, bA541I19.1”: mannose receptor, C type 1 Description for “MRC2, CD280, CLEC13E, ENDO180, FLJ35911, KIAA0709, UPARAP”: mannose receptor, C type 2
- CD209: symbol qual_CD209; KEGG hsa:10332; KEGG hsa:30835; GeneID 10332; GeneID 30835; OMIM:605872; OMIM:604672; Ensembl ENSG00000104938; Ensembl ENSG00000090659. Original Kegg Entry Description for “CLEC4M, CD209L, CD299, DC-SIGN2, DC-SIGNR, DCSIGNR, HP10347, L-SIGN, LSIGN, MGC129964, MGC47866”: C-type lectin domain family 4, member M Description for “CD209, CDSIGN, CLEC4L, DC-SIGN, DC-SIGN1, MGC129965”: CD209 molecule
- RAF1: symbol qual_RAF1; KEGG hsa:5894; GeneID 5894; OMIM:164760; Ensembl ENSG00000132155; UniProt P04049 RAF1; hgnc HGNC:9829; EC 2.7.11.1. Original Kegg Entry Description for “RAF1, CRAF, NS5, Raf-1, c-Raf”: v-raf-1 murine leukemia viral oncogene homolog 1
- IL10: symbol qual_IL10; KEGG hsa:3586; GeneID 3586; OMIM:124092; Ensembl ENSG00000136634; UniProt P22301 IL10; UniProt Q6FGW4; hgnc HGNC:5962. Original Kegg Entry Description for “IL10, CSIF, IL-10, IL10A, MGC126450, MGC126451, TGIF”: interleukin 10
- RAB5: symbol qual_RAB5; KEGG hsa:5868; KEGG hsa:5869; KEGG hsa:5878; GeneID 5868; GeneID 5869; GeneID 5878; OMIM:179512; OMIM:179514. Original Kegg Entry Description for “RAB5A, RAB5”: RAB5A, member RAS oncogene family Description for “RAB5B”: RAB5B, member RAS oncogene family Description for “RAB5C, L1880, MGC117217, MGC138857, RAB5CL, RAB5L, RABL”: RAB5C, member RAS oncogene family
- PIK3C3: symbol qual_PIK3C3; KEGG hsa:5289; GeneID 5289; OMIM:602609; Ensembl ENSG00000078142; UniProt Q8NEB9 PIK3C3; hgnc HGNC:8974; EC 2.7.1.137. Original Kegg Entry Description for “PIK3C3, MGC61518, VPS34, hVps34”: phosphoinositide-3-kinase, class 3 (EC:2.7.1.137)
- ATP6V0C: symbol qual_ATP6V0C; KEGG hsa:10312; KEGG hsa:23545; KEGG hsa:245972; KEGG hsa:50617; KEGG hsa:51606; KEGG hsa:527; KEGG hsa:533; KEGG hsa:535. Original Kegg Entry Description for “TCIRG1, ATP6N1C, ATP6V0A3, Atp6i, OC-116kDa, OC116, OPTB1, Stv1, TIRC7, Vph1, a3”: T-cell, immune regulator 1, ATPase, H+ transporting, lysosomal V0 subunit A3 (EC:3.6.3.6) Description for “ATP6V0A2, A2, ARCL, ATP6A2, ATP6N1D, J6B7, RTF, STV1, TJ6, TJ6M, TJ6S, VPH1, WSS”: ATPase, H+ transporting, lysosomal V0 subunit a2 (EC:3.6.3.6) Description for “ATP6V0D2, ATP6D2, FLJ38708, VMA6”: ATPase, H+ transporting, lysosomal 38kDa, V0 subunit d2 (EC:3.6.3.14) Description for “ATP6V0A4, A4, ATP6N1B, ATP6N2, MGC130016, MGC130017, RDRTA2, RTA1C, RTADR, STV1, VPH1, VP
- 1-Phosphatidyl-1D-myo-inositol 3-phosphate: symbol qual_SId_Phosphatidyl1Dmyoinositol_3phosphate; KEGG C04549; CHEBI:17283. Original Kegg Entry 1,2-Diacyl-sn-glycero-3-phospho-(1'-myo-inositol-3'-phosphate) All given names: 1-Phosphatidyl-1D-myo-inositol 3-phosphate 1,2-Diacyl-sn-glycero-3-phospho-(1'-myo-inositol-3'-phosphate) Formula: C11H18O16P2R2
- Phosphatidylinositol: symbol qual_Phosphatidylinositol; KEGG C01194; CHEBI:16749. Original Kegg Entry Phosphatidylinositol All given names: 1-Phosphatidyl-D-myo-inositol 1-Phosphatidyl-1D-myo-inositol 1-Phosphatidyl-myo-inositol Phosphatidyl-1D-myo-inositol (3-Phosphatidyl)-1-D-inositol 1,2-Diacyl-sn-glycero-3-phosphoinositol Phosphatidylinositol Formula: C11H17O13PR2
- EEA1: symbol qual_EEA1; KEGG hsa:8411; GeneID 8411; OMIM:605070; Ensembl ENSG00000102189; UniProt Q15075 EEA1; hgnc HGNC:3185. Original Kegg Entry Description for “EEA1, MST105, MSTP105, ZFYVE2”: early endosome antigen 1
- LAMP: symbol qual_LAMP; KEGG hsa:3916; KEGG hsa:3920; GeneID 3916; GeneID 3920; OMIM:153330; OMIM:309060; Ensembl ENSG00000185896; Ensembl ENSG00000005893. Original Kegg Entry Description for “LAMP1, CD107a, LAMPA, LGP120”: lysosomal-associated membrane protein 1 Description for “LAMP2, CD107b, LAMP-2, LAMPB, LGP110”: lysosomal-associated membrane protein 2
- RAB7A: symbol qual_RAB7A; KEGG hsa:7879; GeneID 7879; OMIM:602298; Ensembl ENSG00000075785; UniProt P51149 RAB7A; hgnc HGNC:9788. Original Kegg Entry Description for “RAB7A, FLJ20819, PRO2706, RAB7”: RAB7A, member RAS oncogene family
- CTSD: symbol qual_CTSD; KEGG hsa:1509; GeneID 1509; OMIM:116840; Ensembl ENSG00000117984; UniProt P07339 CTSD; hgnc HGNC:2529; EC 3.4.23.5. Original Kegg Entry Description for “CTSD, CLN10, CPSD, MGC2311”: cathepsin D (EC:3.4.23.5)
- CALM: symbol qual_CALM; KEGG hsa:163688; KEGG hsa:51806; KEGG hsa:801; KEGG hsa:805; KEGG hsa:808; KEGG hsa:810; GeneID 163688; GeneID 51806. Original Kegg Entry Description for “CALML6, CAGLP”: calmodulin-like 6 Description for “CALML5, CLSP”: calmodulin-like 5 Description for “CALM1, CALM2, CALM3, CALML2, CAMI, DD132, PHKD, caM”: calmodulin 1 (phosphorylase kinase, delta) (EC:2.7.11.19) Description for “CALM2, CALM1, CALM3, CAMII, FLJ99410, PHKD, PHKD2”: calmodulin 2 (phosphorylase kinase, delta) (EC:2.7.11.19) Description for “CALM3, CALM1, CALM2, PHKD, PHKD3”: calmodulin 3 (phosphorylase kinase, delta) (EC:2.7.11.19) Description for “CALML3, CLP”: calmodulin-like 3
- CAMK2: symbol qual_CAMK2; KEGG hsa:815; KEGG hsa:816; KEGG hsa:817; KEGG hsa:818; GeneID 815; GeneID 816; GeneID 817; GeneID 818. Original Kegg Entry Description for “CAMK2A, CAMKA, KIAA0968”: calcium/calmodulin-dependent protein kinase II alpha (EC:2.7.11.17) Description for “CAMK2B, CAM2, CAMK2, CAMKB, MGC29528”: calcium/calmodulin-dependent protein kinase II beta Description for “CAMK2D, CAMKD, DKFZp686G23119, DKFZp686I2288, MGC44911”: calcium/calmodulin-dependent protein kinase II delta (EC:2.7.11.17) Description for “CAMK2G, CAMK, CAMK-II, CAMKG, FLJ16043, MGC26678”: calcium/calmodulin-dependent protein kinase II gamma (EC:2.7.11.17)
- SPHK: symbol qual_SPHK; KEGG hsa:56848; KEGG hsa:8877; GeneID 56848; GeneID 8877; OMIM:607092; OMIM:603730; Ensembl ENSG00000063176; Ensembl ENSG00000176170. Original Kegg Entry Description for “SPHK2, SK_2, SK-2, SPK_2, SPK-2”: sphingosine kinase 2 (EC:2.7.1.91) Description for “SPHK1, SPHK”: sphingosine kinase 1 (EC:2.7.1.91)
- FCGR: symbol qual_FCGR; KEGG hsa:2209; KEGG hsa:2212; KEGG hsa:2213; KEGG hsa:2214; KEGG hsa:2215; KEGG hsa:9103; GeneID 2209; GeneID 2212. Original Kegg Entry Description for “FCGR1A, CD64, CD64A, FCRI, FLJ18345, IGFR1”: Fc fragment of IgG, high affinity Ia, receptor (CD64) Description for “FCGR2A, CD32, CD32A, CDw32, FCG2, FCGR2, FCGR2A1, FcGR, IGFR2, MGC23887, MGC30032”: Fc fragment of IgG, low affinity IIa, receptor (CD32) Description for “FCGR2B, CD32, CD32B, FCG2, FCGR2, IGFR2”: Fc fragment of IgG, low affinity IIb, receptor (CD32) Description for “FCGR3A, CD16, CD16A, FCG3, FCGR3, FCGRIII, FCR-10, FCRIII, FCRIIIA, IGFR3”: Fc fragment of IgG, low affinity IIIa, receptor (CD16a) Description for “FCGR3B, CD16, CD16b, FCG3, FCG
- CORO1A: symbol qual_CORO1A; KEGG hsa:11151; GeneID 11151; OMIM:605000; Ensembl ENSG00000102879; UniProt P31146 CORO1A; hgnc HGNC:2252. Original Kegg Entry Description for “CORO1A, CLABP, CLIPINA, FLJ41407, HCORO1, MGC117380, TACO, p57”: coronin, actin binding protein, 1A
- CHP2: symbol qual_CHP2; KEGG hsa:11261; KEGG hsa:5530; KEGG hsa:5532; KEGG hsa:5533; KEGG hsa:5534; KEGG hsa:5535; KEGG hsa:63928; GeneID 11261. Original Kegg Entry Description for “CHP, SLC9A1BP”: calcium binding protein P22 Description for “PPP3CA, CALN, CALNA, CALNA1, CCN1, CNA1, PPP2B”: protein phosphatase 3, catalytic subunit, alpha isozyme (EC:3.1.3.16) Description for “PPP3CB, CALNA2, CALNB, CNA2, PP2Bbeta”: protein phosphatase 3, catalytic subunit, beta isozyme (EC:3.1.3.16) Description for “PPP3CC, CALNA3, CNA3, PP2Bgamma”: protein phosphatase 3, catalytic subunit, gamma isozyme (EC:3.1.3.16) Description for “PPP3R1, CALNB1, CNB, CNB1”: protein phosphatase 3, regulatory subunit B, alpha (EC:3.1.3.16) Description for “PPP3R2, P
- ITGB2: symbol qual_ITGB2; KEGG hsa:3689; GeneID 3689; OMIM:600065; Ensembl ENSG00000160255; UniProt P05107 ITGB2; hgnc HGNC:6155. Original Kegg Entry Description for “ITGB2, CD18, LAD, LCAMB, LFA-1, MAC-1, MF17, MFI7”: integrin, beta 2 (complement component 3 receptor 3 and 4 subunit)
- ITGAM: symbol qual_ITGAM; KEGG hsa:3684; GeneID 3684; OMIM:120980; Ensembl ENSG00000169896; UniProt P11215 ITGAM; hgnc HGNC:6149. Original Kegg Entry Description for “ITGAM, CD11B, CR3A, MAC-1, MAC1A, MGC117044, MO1A, SLEB6”: integrin, alpha M (complement component 3 receptor 3 subunit)
- EP300: symbol qual_EP300; KEGG hsa:1387; KEGG hsa:2033; GeneID 1387; GeneID 2033; OMIM:600140; OMIM:602700; Ensembl ENSG00000005339; Ensembl ENSG00000100393. Original Kegg Entry Description for “CREBBP, CBP, KAT3A, RSTS”: CREB binding protein (EC:2.3.1.48) Description for “EP300, KAT3B, RSTS2, p300”: E1A binding protein p300
- STAT1: symbol qual_STAT1; KEGG hsa:6772; GeneID 6772; OMIM:600555; Ensembl ENSG00000115415; UniProt P42224 STAT1; hgnc HGNC:11362. Original Kegg Entry Description for “STAT1, CANDF7, DKFZp686B04100, ISGF-3, STAT91”: signal transducer and activator of transcription 1, 91kDa
- JAK: symbol qual_JAK; KEGG hsa:3716; KEGG hsa:3717; GeneID 3716; GeneID 3717; OMIM:147795; OMIM:147796; Ensembl ENSG00000162434; Ensembl ENSG00000096968. Original Kegg Entry Description for “JAK1, JAK1A, JAK1B, JTK3”: Janus kinase 1 (EC:2.7.10.2) Description for “JAK2, JTK10”: Janus kinase 2
- IFNGR2: symbol qual_IFNGR2; KEGG hsa:3460; GeneID 3460; OMIM:147569; Ensembl ENSG00000159128; UniProt P38484 IFNGR2; UniProt A8K881; hgnc HGNC:5440. Original Kegg Entry Description for “IFNGR2, AF-1, IFGR2, IFNGT1”: interferon gamma receptor 2 (interferon gamma transducer 1)
- IFNG: symbol qual_IFNG; KEGG hsa:3458; GeneID 3458; OMIM:147570; Ensembl ENSG00000111537; UniProt P01579 IFNG; hgnc HGNC:5438. Original Kegg Entry Description for “IFNG, IFG, IFI”: interferon, gamma
- Toll-like receptor signaling pathway: symbol qual_Tolllike_receptor_signaling_pathway; KEGG hsa04620. Original Kegg Entry Toll-like receptor signaling pathway - Homo sapiens (human)
- RFX: symbol qual_RFX; KEGG hsa:5993; KEGG hsa:5994; KEGG hsa:8625; GeneID 5993; GeneID 5994; GeneID 8625; OMIM:601863; OMIM:601861. Original Kegg Entry Description for “RFX5”: regulatory factor X, 5 (influences HLA class II expression) Description for “RFXAP”: regulatory factor X-associated protein Description for “RFXANK, ANKRA1, BLS, F14150_1, MGC138628, RFX-B”: regulatory factor X-associated ankyrin-containing protein
- CREB1: symbol qual_CREB1; KEGG hsa:1385; GeneID 1385; OMIM:123810; Ensembl ENSG00000118260; UniProt P16220 CREB1; UniProt Q53X93; UniProt Q5U0J5; hgnc HGNC:2345. Original Kegg Entry Description for “CREB1, CREB, MGC9284”: cAMP responsive element binding protein 1
- NFY: symbol qual_NFY; KEGG hsa:4800; KEGG hsa:4801; KEGG hsa:4802; GeneID 4800; GeneID 4801; GeneID 4802; OMIM:189903; OMIM:189904. Original Kegg Entry Description for “NFYA, CBF-A, CBF-B, FLJ11236, HAP2, NF-YA”: nuclear transcription factor Y, alpha Description for “NFYB, CBF-A, CBF-B, HAP3, NF-YB”: nuclear transcription factor Y, beta Description for “NFYC, CBF-C, CBFC, DKFZp667G242, FLJ45775, H1TF2A, HAP5, HSM, NF-YC”: nuclear transcription factor Y, gamma
- TLR2: symbol qual_TLR2; KEGG hsa:7097; GeneID 7097; OMIM:603028; UniProt O60603 TLR2; UniProt B3KWR9; UniProt D1CS45 TLR2; hgnc HGNC:11848. Original Kegg Entry Description for “TLR2, CD282, TIL4”: toll-like receptor 2
- CEBP: symbol qual_CEBP; KEGG hsa:1051; KEGG hsa:1054; GeneID 1051; GeneID 1054; OMIM:189965; OMIM:138972; Ensembl ENSG00000172216; Ensembl ENSG00000153879. Original Kegg Entry Description for “CEBPB, C/EBP-beta, CRP2, IL6DBP, LAP, MGC32080, NF-IL6, TCF5”: CCAAT/enhancer binding protein (C/EBP), beta Description for “CEBPG, GPE1BP, IG/EBP-1”: CCAAT/enhancer binding protein (C/EBP), gamma
- CIITA: symbol qual_CIITA; KEGG hsa:4261; GeneID 4261; OMIM:600005; Ensembl ENSG00000179583; UniProt P33076 CIITA; UniProt Q66X48; hgnc HGNC:7067. Original Kegg Entry Description for “CIITA, C2TA, CIITAIV, MHC2TA, NLRA”: class II, major histocompatibility complex, transactivator
- MAPK: symbol qual_MAPK; KEGG hsa:5594; KEGG hsa:5595; GeneID 5594; GeneID 5595; OMIM:176948; OMIM:601795; Ensembl ENSG00000100030; Ensembl ENSG00000102882. Original Kegg Entry Description for “MAPK1, ERK, ERK2, ERT1, MAPK2, P42MAPK, PRKM1, PRKM2, p38, p40, p41, p41mapk”: mitogen-activated protein kinase 1 Description for “MAPK3, ERK-1, ERK1, ERT2, HS44KDAP, HUMKER1A, MGC20180, P44ERK1, P44MAPK, PRKM3, p44-ERK1, p44-MAPK”: mitogen-activated protein kinase 3
- RELA: symbol qual_RELA; KEGG hsa:4790; KEGG hsa:5970; GeneID 4790; GeneID 5970; OMIM:164011; OMIM:164014; Ensembl ENSG00000109320; Ensembl ENSG00000173039. Original Kegg Entry Description for “NFKB1, DKFZp686C01211, EBP-1, KBF1, MGC54151, NF-kappa-B, NF-kappaB, NFKB-p105, NFKB-p50, NFkappaB, p105, p50”: nuclear factor of kappa light polypeptide gene enhancer in B-cells 1 Description for “RELA, MGC131774, NFKB3, p65”: v-rel reticuloendotheliosis viral oncogene homolog A (avian)
- TRAF6: symbol qual_TRAF6; KEGG hsa:7189; GeneID 7189; OMIM:602355; Ensembl ENSG00000175104; UniProt Q9Y4K3 TRAF6; hgnc HGNC:12036. Original Kegg Entry Description for “TRAF6, MGC:3310, RNF85”: TNF receptor-associated factor 6
- LPS: symbol qual_LPS; KEGG C00338; CHEBI:16412. Original Kegg Entry LPS All given names: Lipopolysaccharide LPS
- CD14: symbol qual_CD14; KEGG hsa:929; GeneID 929; OMIM:158120; Ensembl ENSG00000170458; UniProt P08571 CD14; hgnc HGNC:1628. Original Kegg Entry Description for “CD14”: CD14 molecule
- MYD88: symbol qual_MYD88; KEGG hsa:4615; GeneID 4615; OMIM:602170; Ensembl ENSG00000172936; UniProt Q99836 MYD88; UniProt B4DQ60 MYD88; UniProt B4DQ72 MYD88; hgnc HGNC:7562. Original Kegg Entry Description for “MYD88, MYD88D”: myeloid differentiation primary response gene (88)
- IRAK4: symbol qual_IRAK4; KEGG hsa:51135; GeneID 51135; OMIM:606883; Ensembl ENSG00000198001; UniProt Q9NWZ3 IRAK4; UniProt B4E359; UniProt Q69FE3; UniProt B2RAP9. Original Kegg Entry Description for “IRAK4, IPD1, IRAK-4, NY-REN-64, REN64”: interleukin-1 receptor-associated kinase 4 (EC:2.7.11.1)
- TLR4: symbol qual_TLR4; KEGG hsa:7099; GeneID 7099; OMIM:603030; Ensembl ENSG00000136869; UniProt O00206 TLR4; UniProt D1CS53 TLR4; hgnc HGNC:11850. Original Kegg Entry Description for “TLR4, ARMD10, CD284, TOLL, hToll”: toll-like receptor 4
- TLR: symbol qual_TLR; KEGG hsa:10333; KEGG hsa:7096; GeneID 10333; GeneID 7096; OMIM:605403; OMIM:601194; Ensembl ENSG00000174130; Ensembl ENSG00000174125. Original Kegg Entry Description for “TLR6, CD286”: toll-like receptor 6 Description for “TLR1, CD281, DKFZp547I0610, DKFZp564I0682, KIAA0012, MGC104956, MGC126311, MGC126312, TIL, TIL._LPRS5, rsc786”: toll-like receptor 1
- Apoptosis: symbol qual_Apoptosis; KEGG hsa04210; GO:0006915. Original Kegg Entry Apoptosis - Homo sapiens (human)
- CASP3: symbol qual_CASP3; KEGG hsa:836; GeneID 836; OMIM:600636; Ensembl ENSG00000164305; UniProt P42574 CASP3; hgnc HGNC:1504; EC 3.4.22.56. Original Kegg Entry Description for “CASP3, CPP32, CPP32B, SCA-1”: caspase 3, apoptosis-related cysteine peptidase
- TNF: symbol qual_TNF; KEGG hsa:7124; GeneID 7124; OMIM:191160; Ensembl ENSG00000232810; UniProt P01375 TNF; UniProt C1K3N5; UniProt Q5STB3; hgnc HGNC:11892. Original Kegg Entry Description for “TNF, DIF, TNF-alpha, TNFA, TNFSF2”: tumor necrosis factor
- TNFRSF1A: symbol qual_TNFRSF1A; KEGG hsa:7132; GeneID 7132; OMIM:191190; Ensembl ENSG00000067182; UniProt P19438 TNFRSF1A; hgnc HGNC:11916. Original Kegg Entry Description for “TNFRSF1A, CD120a, FPF, MGC19588, TBP1, TNF-R, TNF-R-I, TNF-R55, TNFAR, TNFR1, TNFR55, TNFR60, p55, p55-R, p60”: tumor necrosis factor receptor superfamily, member 1A
- TRADD: symbol qual_TRADD; KEGG hsa:8717; GeneID 8717; OMIM:603500; Ensembl ENSG00000102871; UniProt Q15628 TRADD; hgnc HGNC:12030. Original Kegg Entry Description for “TRADD, Hs.89862, MGC11078”: TNFRSF1A-associated via death domain
- FADD: symbol qual_FADD; KEGG hsa:8772; GeneID 8772; OMIM:602457; Ensembl ENSG00000168040; UniProt Q13158 FADD; hgnc HGNC:3573. Original Kegg Entry Description for “FADD, MGC8528, MORT1”: Fas (TNFRSF6)-associated via death domain
- AKT: symbol qual_AKT; KEGG hsa:10000; KEGG hsa:207; KEGG hsa:208; GeneID 10000; GeneID 207; GeneID 208; OMIM:611223; OMIM:164730. Original Kegg Entry Description for “AKT3, DKFZp434N0250, PKB-GAMMA, PKBG, PRKBG, RAC-PK-gamma, RAC-gamma, STK-2”: v-akt murine thymoma viral oncogene homolog 3 (protein kinase B, gamma) (EC:2.7.11.1) Description for “AKT1, AKT, MGC99656, PKB, PKB-ALPHA, PRKBA, RAC, RAC-ALPHA”: v-akt murine thymoma viral oncogene homolog 1 Description for “AKT2, PKBB, PKBBETA, PRKBB, RAC-BETA”: v-akt murine thymoma viral oncogene homolog 2
- CASP10: symbol qual_CASP10; KEGG hsa:843; GeneID 843; OMIM:601762; Ensembl ENSG00000003400; UniProt Q92851 CASP10; hgnc HGNC:1500; EC 3.4.22.63. Original Kegg Entry Description for “CASP10, ALPS2, FLICE2, MCH4”: caspase 10, apoptosis-related cysteine peptidase (EC:3.4.22.63)
- CASP8: symbol qual_CASP8; KEGG hsa:841; GeneID 841; OMIM:601763; Ensembl ENSG00000064012; UniProt Q14790 CASP8; hgnc HGNC:1509; EC 3.4.22.61. Original Kegg Entry Description for “CASP8, ALPS2B, CAP4, Casp-8, FLICE, FLJ17672, MACH, MCH5, MGC78473”: caspase 8, apoptosis-related cysteine peptidase
- BID: symbol qual_BID; KEGG hsa:637; GeneID 637; OMIM:601997; Ensembl ENSG00000015475; UniProt P55957 BID; UniProt A8ASI8; UniProt B2ZP79; hgnc HGNC:1050. Original Kegg Entry Description for “BID, FP497, MGC15319, MGC42355”: BH3 interacting domain death agonist
- CYCS: symbol qual_CYCS; KEGG hsa:54205; GeneID 54205; OMIM:123970; Ensembl ENSG00000172115; UniProt P99999 CYCS; hgnc HGNC:19986. Original Kegg Entry Description for “CYCS, CYC, HCS, THC4”: cytochrome c, somatic
- APAF1: symbol qual_APAF1; KEGG hsa:317; GeneID 317; OMIM:602233; Ensembl ENSG00000120868; UniProt O14727 APAF1; hgnc HGNC:576. Original Kegg Entry Description for “APAF1, APAF-1, CED4, DKFZp781B1145”: apoptotic peptidase activating factor 1
- BAD: symbol qual_BAD; KEGG hsa:572; GeneID 572; OMIM:603167; Ensembl ENSG00000002330; UniProt Q92934 BAD; UniProt Q6FH21 BAD; hgnc HGNC:936. Original Kegg Entry Description for “BAD, BBC2, BCL2L8”: BCL2-associated agonist of cell death
- CASP9: symbol qual_CASP9; KEGG hsa:842; GeneID 842; OMIM:602234; Ensembl ENSG00000132906; UniProt P55211 CASP9; UniProt Q59GG2; UniProt B4E1A3 CASP9; hgnc HGNC:1511. Original Kegg Entry Description for “CASP9, APAF-3, APAF3, CASPASE-9c, ICE-LAP6, MCH6, PPP1R56”: caspase 9, apoptosis-related cysteine peptidase
- BCL2: symbol qual_BCL2; KEGG hsa:596; GeneID 596; OMIM:151430; Ensembl ENSG00000171791; UniProt P10415 BCL2; UniProt C9JHD5 BCL2; hgnc HGNC:990. Original Kegg Entry Description for “BCL2, Bcl-2, PPP1R50”: B-cell CLL/lymphoma 2
- BAX: symbol qual_BAX; KEGG hsa:581; GeneID 581; OMIM:600040; Ensembl ENSG00000087088; UniProt Q07812 BAX; hgnc HGNC:959. Original Kegg Entry Description for “BAX, BCL2L4”: BCL2-associated X protein
- Ca2+: symbol qual_Ca2; KEGG C00076; CHEBI:29108. Original Kegg Entry Calcium ion All given names: Calcium cation Ca2+ Calcium(2+) Calcium ion Formula: Ca
- Sphingosine 1-phosphate: symbol qual_Sphingosine_1phosphate; KEGG C06124; CHEBI:37550. Original Kegg Entry Sphing-4-enine 1-phosphate All given names: Sphingosine 1-phosphate Sphing-4-enine 1-phosphate Formula: C18H38NO5P
- CD74: symbol qual_CD74; KEGG hsa:972; GeneID 972; OMIM:142790; Ensembl ENSG00000019582; UniProt P04233 CD74; hgnc HGNC:1697. Original Kegg Entry Description for “CD74, DHLAG, FLJ98970, HLADG, II, Ia-GAMMA”: CD74 molecule, major histocompatibility complex, class II invariant chain

This is Tuberculosis (SBML model, repository biomodels-net/path2models).

Organism: Homo sapiens
Annotated as: KEGG hsa05152

Model of “Tuberculosis” in “Homo sapiens (human)”
Tuberculosis, or TB, is an infectious disease caused by Mycobacterium tuberculosis. One third of the world's population is thought to be infected with TB. About 90% of those infected result in latent infections, and about 10% of latent infections develop active diseases when their immune system is impaired due to the age, other diseases such as AIDS or exposure to immunosuppressive drugs. TB is transmitted through the air and primarily attacks the lungs, then it can spread by the circulatory system to other parts of body. Once TB bacilli have entered the host by the respiratory route and infected macrophages in the lungs, they interfere with phagosomal maturation, antigen presentation, apoptosis and host immune system to establish persistent or latent infection.
Original Entry
KGML comment: “Creation date: Jun 16, 2011 10:40:36 +0900 (GMT+09:00)”
KGML version was: 0.71 (part 1 of 2)